A drug

## Properties
- Formula: C14H18N4O3
- Exact mass: 290.1379
- Mol weight: 290.32

## Efficacy
- Antibacterial, Folic acid biosynthesis inhibitor

## Diseases
- Uncomplicated urinary tract infections

## Targets
- dihydrofolate reductase

## Pathways of the targets
- One carbon pool by folate (ko00670)
- Folate biosynthesis (ko00790)

## Interactions
- CYP inhibition: CYP2C8

## Class
- Antibacterial
- DG01581  Trimethoprim antibacterial
- Metabolizing enzyme inhibitor
- DG01641  CYP2C8 inhibitor

This drug is Trimethoprim (JAN/USP/INN).
KEGG drug D00145
Also called: Proloprim (TN); Trimpex (TN)

## Classification
- Anatomical Therapeutic Chemical (ATC) classification > J ANTIINFECTIVES FOR SYSTEMIC USE > J01 ANTIBACTERIALS FOR SYSTEMIC USE > J01E SULFONAMIDES AND TRIMETHOPRIM > J01EA Trimethoprim and derivatives > J01EA01 Trimethoprim
- USP drug classification > Antibacterials > Antibacterials, Other > Trimethoprim
- Drug groups > Antibacterial > DG01581  Trimethoprim antibacterial > DG00595  Trimethoprim
- Drug groups > Metabolizing enzyme inhibitor > DG01641  CYP2C8 inhibitor > DG00595  Trimethoprim
- Antimicrobials > Antibacterials > Folic acid biosynthesis inhibitor > Trimethoprim
- Drug metabolizing enzymes and transporters [br08309.html] > Drug metabolizing enzymes

## Comment
- Same as: C01965
- ATC code: J01EA01
- Chemical structure group: DG00595
- Product (DG00595): D00145<US>
- Product (mixture): D00285<JP/US> D11086<US>

## Cross-references
- CAS: 738-70-5
- PubChem: 7847213
- ChEBI: 45924
- PDB-CCD: TOP[PDBj] TRR[PDBj]
- LigandBox: D00145
- NIKKAJI: J9.454D
